The NFKB signaling pathway
Divergent Effects of Arsenic on NF-κB Signaling in Different Cells or Tissues: A Systematic Review and Meta-Analysis. Meng Wei, et al. Int J Environ Res Public Health. 2016 Feb;13(2):163. PMC4772183, F14

The NF-κB signaling pathway. (A) shows that at high doses, the action of IKK enhances IκB phosphorylation, degrades IκB, reduces the content of IκB in the cytoplasm, and increases the DNA-binding activity of NF-κB in normal tissues or cells, thereby enhancing the expression of NF-κBp65 and NF-κB; (B) indicates that, in inflammatory or tumor cells, arsenic reduces cytoplasmic IKK levels, suppresses IκB phosphorylation, attenuates IκB degradation, increases cytoplasmic IκB levels, and weakens the DNA-binding activity of NF-κB, thereby decreasing the expression levels of NF-κB and NF-κBp65.

Text mining of the figure suggests these Homo sapiens genes: IKBKB, CHUK, NFKB1, IKBKG
